MNXR157828: Transport of GluMet, Extracellular

Reaction: PMF (MNXM01) [side 1] + Glutamyl-Methionine (MNXM744718) [side 1] = PMF (MNXM01) [side 2] + Glutamyl-Methionine (MNXM744718) [side 2]
Mass and charge balanced. Transport between compartments.
Compounds:
- PMF (MNXM01; mnx:PMF), H, charge 1, SMILES [H+]
- Glutamyl-Methionine (MNXM744718; biggM:glumet), C10H17N2O5S, charge -1, SMILES CCCSC(NC(=O)[C@H](N)CCC(=O)[O-])C(=O)O

The same reaction in each source database:
- BiGG GLUMETt (Transport of GluMet, Extracellular): H+ [cytosol] + Glutamyl-Methionine [cytosol] = H+ [extracellular] + Glutamyl-Methionine [extracellular]
- VMH GLUMETt: h [extracellular] + Glutamyl-Methionine [extracellular] => h [cytosol] + Glutamyl-Methionine [cytosol]
